aflatoxins B1 and G1 biosynthesis (MetaCyc pathway; reactions matched in BKMS-react)

1. S-adenosyl-L-methionine + sterigmatocystin = S-adenosyl-L-homocysteine + 8-O-methylsterigmatocystin
   enzyme: sterigmatocystin 8-O-methyltransferase (EC 2.1.1.110)
   note: natural substrates
   ids: KEGG R03111; MetaCyc 2.1.1.110-RXN; BRENDA BR43870
2. O-Methylsterigmatocystin <=> Aflatoxin G1
   enzyme: no enzyme assigned
   note: natural substrates
   ids: MetaCyc RXN-9498
3. 8-O-methylsterigmatocystin + reduced [NADPH-hemoprotein reductase] + dioxygen = aflatoxin B1 + oxidized [NADPH-hemoprotein reductase] + H2O + CO2 + methanol
   enzyme: aflatoxin B synthase (EC 1.14.14.117)
   note: natural substrates, generic, protein
   ids: MetaCyc RXN-9497
Gene names in square brackets are Swiss-Prot proteins with that EC number.